Candidate Homo sapiens genes, from OCR of the figure and alias matching: TERT, CTNNB1, SMAD3, STAT3

Caption: (A) Positive regulation of TERT by WNT signaling pathway specific protein (β-catenin) and STAT3; (B) SMAD transcriptionally repressed TERT; (C) BC032469, a lncRNA contained sequences which showed complementarity to miRNA-1207-5p seed regions.
Paper: MicroRNA Regulation of Telomerase Reverse Transcriptase (TERT): Micro Machines Pull Strings of Papier-Mâché Puppets. Ammad Ahmad Farooqi, et al. Int J Mol Sci. 2018 Apr;19(4):1051. PMC5979469, F3
Pathway figure: Positive regulation of TERT by WNT signaling pathway specific protein (Beta-catenin) and STAT3; (B) SMAD transcriptionally repressed TERT; (C) BC032469, a lncRNA contained sequences which showed complementarity to miRNA-1207-5p seed regions
